Type: protein
Organism: Homo sapiens

Curated causal relations that act on it:
1. Ub:E2 (complex: E2 conjugating enzyme, Ubiquitin) up-regulates the activity of [this protein] by ubiquitination.
  Evidence (PMID 34199813; Homo sapiens): The ubiquitination process is mediated sequentially by three classes of enzymes consisting of a Ub-activating enzyme E1, a Ub-conjugating enzyme E2, and a Ub ligase E3. Ub is first activated by E1 in an adenosine 5′-triphosphate (ATP)-dependent manner t

Regulated entity: RNF220
Identifier: Q5VTB9
Protein name: E3 ubiquitin-protein ligase RNF220